Gpr68 (MGI:MGI:2441763)
GO-CAM causal activity model. Organism: Mus musculus.

Annotated activities:
- Gpr68 acts causally upstream of or within negative regulation of monocyte differentiation [PMID 19479052]
- Gpr68 acts causally upstream of or within cellular response to pH (occurs in islets of Langerhans) [PMID 22733973]
- Gpr68 acts causally upstream of or within positive regulation of insulin secretion [PMID 22733973]
- Gpr68 acts causally upstream of or within positive regulation of insulin secretion involved in cellular response to glucose stimulus [PMID 22733973]
- Gpr68 acts causally upstream of or within positive regulation of osteoclast development [PMID 19479052]